Organism: Homo sapiens
Assembly: Heterodimer

Components:
ATF7 (Cyclic AMP-dependent transcription factor ATF-7, UniProt P17544), 1 copy
ATF3 (Cyclic AMP-dependent transcription factor ATF-3, UniProt P18847), 1 copy

Evidence: physical interaction evidence used in manual assertion (ECO:0000353); intact:EBI-10890509
References: PMID 32922364, PMID 28186491, PMID 23661758

Complex: bZIP transcription factor complex, ATF3-ATF7
Complex Portal accession: CPX-6466

Transcription factor complex which binds to a specific DNA consensus sequence to regulate transcription. The DNA recognition sequence depends on the composition of the bZIP dimer with the complex either binding to the preferred region of one of the partners or to a novel bZIP cognate site.

Properties: Dimerization is mediated by the basic leucine-zipper (bZIP) 60-80 amino acid domain, consisting of a highly conserved DNA binding basic region and a more diversified leucine zipper dimerization region. The latter domain adopts an alpha helical structure where leucine, or leucine-like, side chains line up on the same side of the helix and interact with the alpha helix of the leucine zipper of the other family member to enable dimer formation. DNA binding specificity appears to be linked to low-affinity binding sites which guide transcription factors to their cognate target sites.

Gene Ontology: regulation of transcription by RNA polymerase II (GO:0006357); DNA-binding transcription factor activity, RNA polymerase II-specific (GO:0000981); RNA polymerase II transcription regulatory region sequence-specific DNA binding (GO:0000977); RNA polymerase II transcription regulator complex (GO:0090575); nucleus (GO:0005634)